Pathway figure: The metabolic pathways controlled by lysine and glycine riboswitches
Paper: Amino acid recognition and gene regulation by riboswitches. Alexander Serganov, et al. Biochim Biophys Acta. ;1789(0):592-611. PMC3744886, F2

Caption: The metabolic pathways controlled by lysine and glycine riboswitches. (A) Diaminopimelate pathway of lysine biosynthesis and lysine import pathways in various bacteria. Gene names are indicated in accordance to E. coli nomenclature. B. subtlis gene names are underlined. Putative lysine transport genes are boxed. Lysine riboswitches that repress expression of single genes or are located upstream of the first gene of the operon in any bacteria are shown with red lines. Most bacterial species, including E. coli, convert tetrahydrodipicolinate to diaminopimelate via succinylated DAP derivatives. Some species, including B. subtilis, use acetylated intermediates. Bacillus sphaericus perform conversion in one step using a unique DAP dehydrogenase encoded by the ddh gene. The figure is modified from refs. [, ]. (B) Simplified schematic of glycine metabolism and TCA of Cand. P. ubique. The glycine riboswitches that activate gene expression are shown by green arrows. The figure is adapted from ref. [].
